Various biological processes are involved in RILI
Radiation-induced liver injury and hepatocyte senescence. Wei Zhu, et al. Cell Death Discov. 2021;7:244. PMC8446062, F1

After radiation exposure, excessive production of ROS in cells leads to oxidative stress and inflammation, resulting in cell damage. DNA damage in the nucleus and mitochondria can aggravate cell damage by activating cGAS-STING signal pathway. Cellular DNA damage response can participate in the occurrence and development of RILI by regulating the expression of specific miRNA and inducing cell senescence. DDR: DNA damage response; ROS: Reactive oxygen species; SASP: senescence-associated secretory phenotype; EVs: extracellular vesicles.

Candidate Homo sapiens genes, from OCR of the figure and alias matching: DDR1, DDR2, MIR34A, ASPRV1, IFNA1, NFKB1, MIR495
